NR3C2 (nuclear receptor subfamily 3 group C member 2)
Homo sapiens, TRRUST v2

Content: regulatory links found by sentence-based text mining and checked by hand

Activated targets (4):
- CCR5 (C-C motif chemokine receptor 5): PMID 11751947
- CD40 (CD40 molecule): PMID 16179010
- CCR6 (C-C motif chemokine receptor 6): PMID 11751947
- EGFR (epidermal growth factor receptor): PMID 17692454

Repressed targets (2):
- ATP1B1 (ATPase Na+/K+ transporting subunit beta 1): PMID 9694812, 11216640
- CABIN1 (calcineurin binding protein 1): PMID 22345406

Targets, direction not stated (1):
- LCN2 (lipocalin 2): PMID 22469622
